Organism: Homo sapiens
Location: Cell membrane; Single-pass type I membrane protein
General function: Involved in calcium ion binding
Specific function: Potential calcium-dependent cell-adhesion protein. May be involved in the establishment and maintenance of specific neuronal connections in the brain
Domains: Cadherin (PF00028), Cadherin_2 (PF08266)

Associated metabolites:
Calcium

Gene Ontology:
Component: cell part; membrane; plasma membrane
Function: ion binding; cation binding; metal ion binding; binding; calcium ion binding
Process: cellular process; cell adhesion; cell-cell adhesion; homophilic cell adhesion

References:
PMID 15489334, PMID 10380929

Protein: Protocadherin gamma-B1 (gene PCDHGB1, UniProt Q9Y5G3, HMDBP07922, locus 5q31); also called PCDH-gamma-B1